UNG (Homo sapiens): relations recorded in PhosphoSitePlus

UNG has its phosphorylation controlled by CDK1 [PMID 18079698, 18234856, 18452278, 18669648, 19413330, 19664995 and 14 more]; CDK2 [PMID 15302935, 16964243, 17287340, 18079698, 18220336, 18234856 and 43 more]; GSK3A [PMID 15302935, 16964243, 17287340, 18079698, 18234856, 18452278 and 34 more]; GSK3B [PMID 15302935, 16964243, 17287340, 18079698, 18234856, 18452278 and 34 more].